# FAF1 (Fas associated factor 1)

Organism: Homo sapiens
Source: CollecTRI2
Regulator class: candidate transcription cofactor
Content: signed links from curated resources and from text mining of abstracts (ExTRI2); counts in brackets are statements of an increase or a decrease

Activated targets (4):
- MAPK8 (mitogen-activated protein kinase 8): ExTRI2; PMID 30200976
- PARP1 (poly(ADP-ribose) polymerase 1): ExTRI2 (3 up, 0 down); PMID 27662363
- CDH1 (cadherin 1): ExTRI2; PMID 22730322
- CASP3 (caspase 3): ExTRI2; PMID 18480964

Repressed targets (17):
- IKBKB (inhibitor of nuclear factor kappa B kinase subunit beta): ExTRI2; PMID 17684021
- MEFV (MEFV innate immunity regulator, pyrin): ExTRI2; PMID 17046979
- CDC45 (cell division cycle 45): ExTRI2; PMID 35920641
- NLRX1 (NLR family member X1): ExTRI2 (0 up, 2 down); PMID 28542569, 30240415
- NR3C2 (nuclear receptor subfamily 3 group C member 2): ExTRI2 (0 up, 2 down); PMID 38172660, 30935967
- IGF2BP1 (insulin like growth factor 2 mRNA binding protein 1): ExTRI2; PMID 25861239
- INS (insulin): ExTRI2 (1 up, 1 down); PMID 25799151
- MAVS (mitochondrial antiviral signaling protein): ExTRI2 (0 up, 3 down); PMID 30472208
- TRPV1 (transient receptor potential cation channel subfamily V member 1): ExTRI2; PMID 16510717
- HSPA4 (heat shock protein family A (Hsp70) member 4): ExTRI2; PMID 22876279
- E2F1 (E2F transcription factor 1): ExTRI2; PMID 25861239
- VIM (vimentin): ExTRI2; PMID 22730322
- AURKA (aurora kinase A): ExTRI2 (1 up, 4 down); PMID 18790738
- SNCA (synuclein alpha): ExTRI2 (3 up, 2 down); PMID 33749937
- IFNB1 (interferon beta 1): ExTRI2 (0 up, 2 down); PMID 26811330
- RHOA (ras homolog family member A): ExTRI2 (0 up, 3 down); PMID 35704671
- CTNNB1 (catenin beta 1): ExTRI2 (0 up, 2 down); PMID 21411632, 22730322

Targets with no sign in the literature, given a positive sign by the database's default rules (8):
- AXIN1 (axin 1): ExTRI2; PMID 32848467
- CASP8 (caspase 8): ExTRI2; PMID 12702723
- CCND1 (cyclin D1): ExTRI2; PMID 32848467
- LINC01562 (long independently transcribed non-coding RNA 1562): ExTRI2; PMID 25280944
- MAPK1 (mitogen-activated protein kinase 1): ExTRI2; PMID 29257270
- MYC (MYC proto-oncogene, bHLH transcription factor): ExTRI2; PMID 32848467
- RPN2 (ribophorin II): ExTRI2; PMID 24885147
- SAP130 (Sin3A associated protein 130): ExTRI2; PMID 38172660
